Reaction: 4 5'-deoxyadenosine + a caldarchaeol-0 phospholipid + 4 L-methionine + 2 Acceptor = 4 S-adenosyl-L-methionine + 2 a 2,3-bis-O-phytanyl-sn-glycerol 1-phospholipid + 2 a reduced two electron carrier
Not balanced or not checked.

The same reaction in each source database:
- MetaCyc: 2 a C20,20 archaeol phospholipid + 4 S-adenosyl-L-methionine + 2 a reduced two electron carrier => a caldarchaeol-0 phospholipid + 4 L-methionine + 4 5'-deoxyadenosine + 4 H+ + 2 an oxidized electron carrier

Names: tetraether lipid synthase
EC numbers: 1.21.98.5 (tetraether lipid synthase)
Source identifiers: MetaCyc RXN-23586
MetaNetX MNXR200144
